Mitochondrial NIAUFX iron-sulfur cluster assembly complex
Organism: Homo sapiens
Complex Portal accession: CPX-5641
Also called: NIAUFX Fe-S cluster assembly complex
Assembly: Heterododecamer

Required for the de novo synthesis of iron-sulfur (Fe-S) clusters within mitochondria, which is required for maturation of both mitochondrial and cytoplasmic [2Fe-2S] and [4Fe-4S] proteins. NFS1 provides sulfur for Fe-S cluster assembly by cleaving this atom from the side chain of the substrate L-cysteine and storing it in the form of a persulfide. The ISCU scaffold protein performs the transient assembly of the 2Fe-2S cluster using persulfide sulfur and Fe(II). Electrons are provided by a mitochondrial ferredoxin, FDX2.

Properties: A central NFS1 dimer binds two interacting LYRM4 monomers on the same side of the NFS1 dimer and distal from its catalytic center. The two NDUFAB1 molecules are associated with LYRM4 opposite to NFS1. Two ISCU bind to the C-terminal regions of NFS1 reordering the dimer.

Gene Ontology: iron-sulfur cluster assembly complex (GO:1990229); mitochondrion (GO:0005739); cysteine desulfurase activity (GO:0031071); ferroxidase activity (GO:0004322); iron-sulfur cluster assembly (GO:0016226)

Components:
pyridoxal 5'-phosphate(2-) (CHEBI:597326), 2 copies
NDUFAB1 (Acyl carrier protein, mitochondrial, UniProt O14561), 2 copies
FXN (Frataxin, mitochondrial, UniProt Q16595), 2 copies
FDX2 (Ferredoxin-2, mitochondrial, UniProt Q6P4F2), 2 copies
ISCU (Iron-sulfur cluster assembly enzyme ISCU, UniProt Q9H1K1), 2 copies
LYRM4 (LYR motif-containing protein 4, UniProt Q9HD34), 2 copies
NFS1 (Cysteine desulfurase, UniProt Q9Y697), 2 copies

EC: 2.8.1.7, 1.16.3.1
Rhea reactions: RHEA:43892, RHEA:11148
Reactome: R-HSA-1362404
PDB structures: 5kz5, 5wkp, 5WLW, 6NZU, 6UXE
EMDB maps: EMD-8301
Evidence: biological system reconstruction evidence based on inference from background scientific knowledge used in manual assertion (ECO:0005547)
References: PMID 29219157, PMID 27519411, PMID 34199378, PMID 29097656